Curated chemical-gene interactions, Comparative Toxicogenomics Database
Organism: Homo sapiens

The compound results in increased activity of protein:
- ESR1, ESR2 (PMID 15064155)
- NR1I3 (PMID 28927721)

Interactions in context:
- Dihydrotestosterone inhibits the reaction [the compound results in increased activity of AR protein] (PMID 15064155)
- the compound binds to and results in increased activity of NR1I2 protein (PMID 21115097)

Compound: dichlofenthion (MeSH C011445)
